Text mining of the figure suggests these Homo sapiens genes: G3BP1, IRF3, STAT3

Caption: The figure compares normal and G3BP1-depleted or inhibited senescent cells. Normal senescent cells activate SASP and Type I IFN response, enhancing tumor growth over time. In G3BP1-depleted senescent cells, reduced SASP and Type I IFN response led to suppressed tumor growth. Key pathways include CCF, oGAS, IRF3, NFKB, and STAT3
Paper: The role of GATA4 in mesenchymal stem cell senescence: A new frontier in regenerative medicine. M. Arockia Babu, et al. Regen Ther. 2025 Mar;28(NA). PMC11731776, F2
Pathway figure: Figure compares normal and G3BP1-depleted or inhibited senescent cells
